Neurotransmission regulation enabled by atp1a3b Drer
GO-CAM causal activity model. Organism: Danio rerio.
Gene products: atp1a3b

Activities:
1. activity of atp1a3b [PMID 42116168]
   is causally upstream of or within chemical synaptic transmission [PMID 42116168]